Hydrogen sulfide biosynthesis in Nostoc punctiforme (strain ATCC 29133 / PCC 73102)

Class: Sulfur metabolism

Sub-pathway: sulfite from sulfate
Step 1 of 3: Sulfate adenylyltransferase, gene sat (Npun_F5448), UniProt B2J5M3, EC 2.7.7.4
  sulfate + ATP + H(+) = adenosine 5'-phosphosulfate + diphosphate [RHEA:18133]
  Evidence for the pathway: by sequence model
